Pathway: LPS lipid A biosynthesis
Organism: Methylorubrum extorquens (strain CM4 / NCIMB 13688) (Methylobacterium extorquens)

Class: Bacterial outer membrane biogenesis

Member: UDP-3-O-acylglucosamine N-acyltransferase, gene lpxD (Mchl_2354), UniProt B7KZG7, EC 2.3.1.191
  a UDP-3-O-[(3R)-3-hydroxyacyl]-alpha-D-glucosamine + a (3R)-hydroxyacyl-[ACP] = a UDP-2-N,3-O-bis[(3R)-3-hydroxyacyl]-alpha-D-glucosamine + holo-[ACP] + H(+) [RHEA:53836]
  Function: Catalyzes the N-acylation of UDP-3-O-acylglucosamine using 3-hydroxyacyl-ACP as the acyl donor. Is involved in the biosynthesis of lipid A, a phosphorylated glycolipid that anchors the lipopolysaccharide to the outer membrane of the cell.
  Evidence for the pathway: by sequence model
